MNXR161659: Phospholipid: diacylglycerol acyltransferase (14:0/20:5(5Z,8Z,11Z,14Z,17Z)/18:3(6Z,9Z,12Z))

Reaction: 1,2-Diacyl-sn-glycerol(14:0/20:5(5Z,8Z,11Z,14Z,17Z)) (MNXM1091508) + Phosphatidylethanolamine(14:0/18:3(6Z,9Z,12Z)) (MNXM1093841) = Triacylglycerol (14:0/20:5(5Z,8Z,11Z,14Z,17Z)/18:3(6Z,9Z,12Z)) (MNXM1094167) + 1-tetradecanoyl-sn-glycero-3-phosphoethanolamine (MNXM1369092)
Not balanced or not checked.
Compounds:
- 1,2-Diacyl-sn-glycerol(14:0/20:5(5Z,8Z,11Z,14Z,17Z)) (MNXM1091508; biggM:12dgr140205n3)
- Phosphatidylethanolamine(14:0/18:3(6Z,9Z,12Z)) (MNXM1093841; biggM:pe140183n6)
- Triacylglycerol (14:0/20:5(5Z,8Z,11Z,14Z,17Z)/18:3(6Z,9Z,12Z)) (MNXM1094167; biggM:tag140205n3183n6)
- 1-tetradecanoyl-sn-glycero-3-phosphoethanolamine (MNXM1369092; chebi:84299), C19H40NO7P, charge 0, SMILES CCCCCCCCCCCCCC(=O)OC[C@@H](O)COP(=O)([O-])OCC[NH3+]

The same reaction in each source database:
- BiGG PLDAGAT_MYRS_EPA_GLNA_PE_9_c (Phospholipid: diacylglycerol acyltransferase (14:0/20:5(5Z,8Z,11Z,14Z,17Z)/18:3(6Z,9Z,12Z))): 1-Acyl-sn-glycero-3-phosphoethanolamine (n-C14:0) + Triacylglycerol (14:0/20:5(5Z,8Z,11Z,14Z,17Z)/18:3(6Z,9Z,12Z)) = 1,2-Diacyl-sn-glycerol(14:0/20:5(5Z,8Z,11Z,14Z,17Z)) + Phosphatidylethanolamine(14:0/18:3(6Z,9Z,12Z))
